A biosynthetic gene cluster
Organism: Streptomyces sp. CNH365 (NCBI taxon 1714301)
Biosynthetic class: PKS
Locus: KT368179.1
Annotation: completeness unknown, quality questionable.

Genes, in cluster order
- ALD83679.1: hypothetical protein
- ALD83680.1: amino acid transporter. predicted role: biosynthetic, additional
- ALD83681.1: hypothetical protein
- ALD83682.1: transposase
- atcA (ALD83683.1): multidrug efflux protein. predicted role: transport
- atcB (ALD83684.1): TetR family transcriptional regulator. predicted role: regulatory
- atcC (ALD83685.1): tandem AT-AT-ER domain protein. predicted role: biosynthetic; domain order PKS_AT - PKS_AT
- atcD (ALD83686.1): tAT polyketide synthase. predicted role: biosynthetic; domain order PKS_KS(Trans-AT-KS) - PKS_KR - PP-binding - PKS_KS(Trans-AT-KS) - Trans-AT_docking - PKS_DH2 - PKS_KR - PKS_PP - PKS_KS(Trans-AT-KS) - Trans-AT_docking - PKS_DH2 - PKS_KR - cMT - PKS_PP - PKS_ER - PKS_KS(Trans-AT-KS) - PKS_DHt - PKS_DH2
- atcE (ALD83687.1): tAT polyketide synthase. predicted role: biosynthetic; domain order PKS_PP - PKS_KS(Trans-AT-KS) - Trans-AT_docking - PKS_DH2 - PKS_KR - PKS_PP - PKS_KS(Trans-AT-KS) - PKS_PP - Trans-AT_docking - PKS_PP - PKS_KS(Trans-AT-KS) - PKS_DH2 - PKS_KR - cMT - PKS_PP
- atcF (ALD83688.1): tAT polyketide synthase. predicted role: biosynthetic; domain order PKS_KS(Trans-AT-KS) - Trans-AT_docking - PKS_DH2 - PKS_KR - PKS_PP - PKS_KS(Trans-AT-KS) - Trans-AT_docking - ACP - PKS_KS(Trans-AT-KS) - Trans-AT_docking - PP-binding - Thioesterase - cMT
- atcG (ALD83689.1): ATP binding protein. predicted role: transport
- atcH (ALD83690.1): ABC transporter permease
- atcI (ALD83691.1): hypothetical protein
- ALD83692.1: PadR family transcriptional regulator
- ALD83693.1: transporter. predicted role: biosynthetic, additional

References: PMID 26348978

This cluster makes anthracimycin (MIBiG BGC0001300).

Compounds
- anthracimycin: C25H32O4, 396.2301 Da; SMILES [H][C@]12CC(C)=CC[C@]1([H])[C@@]1([H])\C(O)=C\C(=O)[C@@H](C)C(=O)O[C@H](C)\C=C\C=C/[C@@H](C)[C@@]1([H])C=C2; bioactivity: antibacterial, cytotoxic; database ids npatlas:NPA0874